Disease: Li-Takada-Miyake syndrome
KEGG disease H02959
Category: Congenital malformation

Li-Takada-Miyake syndrome (LTMS) is a novel syndrome characterized by prenatal-onset growth impairment, microcephaly, characteristic face, situs inversus, and developmental delay. It has been reported that loss-of-function mutations in GON4L cause this syndrome. GON4L encodes GON4-like protein, which localizes in the nucleus and is a putative transcriptional regulator associated with cell division, proliferation and differentiation.

[Genes]
- GON4L (gon-4 like)

[Classification]
- Human diseases in ICD-11 classification > 20 Developmental anomalies > LD90  Conditions with disorders of intellectual development as a relevant clinical feature

[Cross-references]
- ICD-11: LD90.Y
- OMIM: 621212

[References]
- Li S et al. Biallelic loss-of-function variants in GON4L cause microcephaly and brain structure abnormalities. NPJ Genom Med 9:55 (2024) doi:10.1038/s41525-024-00437-5
